(R)-pantothenate biosynthesis in Bacillus subtilis (strain 168)

Class: Cofactor biosynthesis

Sub-pathway: (R)-pantoate from 3-methyl-2-oxobutanoate
Step 1 of 2: 3-methyl-2-oxobutanoate hydroxymethyltransferase, gene panB (BSU22430), UniProt P52996, EC 2.1.2.11
  (6R)-5,10-methylene-5,6,7,8-tetrahydrofolate + 3-methyl-2-oxobutanoate + H2O = 2-dehydropantoate + (6S)-5,6,7,8-tetrahydrofolate [RHEA:11824]
  Cofactors: Mg(2+)
  Location: Cytoplasm
  Function: Catalyzes the reversible reaction in which hydroxymethyl group from 5,10-methylenetetrahydrofolate is transferred onto alpha-ketoisovalerate to form ketopantoate.
  Evidence for the pathway: by sequence model
Step 2 of 2: 2-dehydropantoate 2-reductase, gene panE (BSU15110), UniProt O34661, EC 1.1.1.169
  (R)-pantoate + NADP(+) = 2-dehydropantoate + NADPH + H(+) [RHEA:16233]
  Location: Cytoplasm
  Evidence for the pathway: by similarity

Sub-pathway: beta-alanine from L-aspartate
Step 1 of 1: Aspartate 1-decarboxylase, gene panD (BSU22410), UniProt P52999, EC 4.1.1.11
  L-aspartate + H(+) = beta-alanine + CO2 [RHEA:19497]
  Cofactors: pyruvate
  Location: Cytoplasm
  Function: Catalyzes the pyruvoyl-dependent decarboxylation of aspartate to produce beta-alanine.
  Evidence for the pathway: by sequence model

Sub-pathway: (R)-pantothenate from (R)-pantoate and beta-alanine
Step 1 of 1: Pantothenate synthetase, gene panC (BSU22420), UniProt P52998, EC 6.3.2.1
  (R)-pantoate + beta-alanine + ATP = (R)-pantothenate + AMP + diphosphate + H(+) [RHEA:10912]
  Location: Cytoplasm
  Evidence for the pathway: by sequence model
